# Anaerobic ribonucleoside-triphosphate reductase (nrdD, PA1920)

Organism: Pseudomonas aeruginosa PAO1
General function: Involved in catalytic activity
Specific function: 2'-deoxyribonucleoside triphosphate + thioredoxin disulfide + H(2)O = ribonucleoside triphosphate + thioredoxin

## Reactions
dATP + Thioredoxin disulfide + Water <=> Adenosine triphosphate + Thioredoxin
dGTP + Thioredoxin disulfide + Water <=> Guanosine triphosphate + Thioredoxin
dCTP + Thioredoxin disulfide + Water <=> Cytidine triphosphate + Thioredoxin
Deoxyuridine triphosphate + Thioredoxin disulfide + Water <=> Uridine triphosphate + Thioredoxin
2'-Deoxyribonucleoside triphosphate + Thioredoxin disulfide + Water <=> Ribonucleoside triphosphate + Thioredoxin
Guanosine triphosphate + a reduced flavodoxin => dGTP + an oxidized flavodoxin + Water
Adenosine triphosphate + a reduced flavodoxin => an oxidized flavodoxin + Water + dATP
Cytidine triphosphate + a reduced flavodoxin => Water + an oxidized flavodoxin + dCTP
Uridine triphosphate + a reduced flavodoxin => Water + an oxidized flavodoxin + Deoxyuridine triphosphate
Guanosine diphosphate + reduced thioredoxin => oxidized thioredoxin + Water + dGDP
Adenosine diphosphate + reduced thioredoxin + ADP <=> Water + oxidized thioredoxin + dADP
2'-deoxyribonucleoside triphosphate + thioredoxin disulfide + Water => ribonucleoside triphosphate + thioredoxin
Deoxy-Ribonucleoside-Triphosphates + Water => Ribonucleoside-Triphosphates
Cytidine triphosphate + 2 Flavodoxin reduced + 2 Hydrogen ion => dCTP + 2 flavodoxin semi oxidized + Water
Adenosine triphosphate + 2 Flavodoxin reduced + 2 Hydrogen ion => dATP + 2 flavodoxin semi oxidized + Water
2 Flavodoxin reduced + Guanosine triphosphate + 2 Hydrogen ion => dGTP + 2 flavodoxin semi oxidized + Water
2 Flavodoxin reduced + 2 Hydrogen ion + Uridine triphosphate => Deoxyuridine triphosphate + 2 flavodoxin semi oxidized + Water

## Metabolites
Adenosine triphosphate; ADP; Cytidine triphosphate; dADP; dATP; dCTP; Deoxyuridine triphosphate; dGDP; dGTP; dUDP; Guanosine diphosphate; Guanosine triphosphate; Hydrogen ion; Thioredoxin; Uridine 5'-diphosphate; Uridine triphosphate; Water

## Gene Ontology
Function: catalytic activity; oxidoreductase activity; oxidoreductase activity, acting on CH or CH2 groups; oxidoreductase activity, acting on CH or CH2 groups, disulfide as acceptor; ribonucleoside-triphosphate reductase activity
Process: metabolic process; oxidation reduction